Hexokinase-1 (gene HK1, UniProt P27595, BMDBP00912)

Organism: Bos taurus
Type: enzyme
EC: 2.7.1.1
General function: Involved in ATP binding

Associated metabolites
D-Glucose; ADP; Glucose 6-phosphate

Pathways
Amino Sugar Metabolism (SMP0087175); Carbohydrate metabolism; Fructose and Mannose Degradation (SMP0087197); Galactose Metabolism (SMP0087225); Gluconeogenesis (SMP0087223); Glycolysis (SMP0087222); Hexose metabolism; Nucleotide Sugars Metabolism (SMP0087205); Starch and Sucrose Metabolism (SMP0087252); Trehalose Degradation (SMP0087263); Warburg Effect (SMP0087270)